MNXR171589: reaction in the MetaNetX namespace

Reaction: reduced [NADPH--hemoprotein reductase] (MNXM1090405) + (9Z)-hexadecenoate (MNXM1107900) + O2 (MNXM735438) = oxidized [NADPH--hemoprotein reductase] (MNXM1090406) + (9Z)-16-hydroxyhexadec-9-enoate (MNXM24483) + H2O (WATER)
Not balanced or not checked.
Compounds:
- reduced [NADPH--hemoprotein reductase] (MNXM1090405; rheaG:11964)
- (9Z)-hexadecenoate (MNXM1107900; chebi:32372), C16H29O2, charge -1, SMILES CCCCCC/C=C\CCCCCCCC(=O)[O-]
- O2 (MNXM735438; chebi:15379), O2, charge 0, SMILES O=O
- oxidized [NADPH--hemoprotein reductase] (MNXM1090406; rheaG:11965)
- (9Z)-16-hydroxyhexadec-9-enoate (MNXM24483; chebi:144048), C16H29O3, charge -1, SMILES O=C([O-])CCCCCCC/C=C\CCCCCCO
- H2O (WATER; mnx:WATER), H2O, charge 0, SMILES [H]O[H]

The same reaction in each source database:
- Rhea 60940: (9Z)-hexadecenoate + reduced [NADPH--hemoprotein reductase] + O2 = (9Z)-16-hydroxyhexadec-9-enoate + oxidized [NADPH--hemoprotein reductase] + H2O + H(+)
